Organism: Homo sapiens
Source: UniProt tissue, tissue

Members (6):
COL8A1, COL8A2, MYO18A, NICOL1, PDGFC, SETX

Category: Tubular epithelial cells